A KEGG ortholog group

Pathways
- Motor proteins (map04814)

Functional classification
- KEGG Orthology (KO) > Brite Hierarchies > Protein families: signaling and cellular processes > Cilium and associated proteins
- KEGG Orthology (KO) > Brite Hierarchies > Protein families: signaling and cellular processes > Cytoskeleton proteins
- Cilium and associated proteins > Motile cilia and associated proteins > Dynein arm
- Cytoskeleton proteins > Eukaryotic cytoskeleton proteins > Microtubules > Tubulin-binding proteins > Dyneins

Name of this ortholog: dynein light chain Tctex-type 5
KEGG ortholog K25421
Symbol: DYNLT5, TCTEX1D1

Genes in model organisms
- Homo sapiens (human): DYNLT5
- Mus musculus (house mouse): Dynlt5
- Rattus norvegicus (rat): Dynlt5
- Danio rerio (zebrafish): dynlt5

References
- Spitali P et al. TCTEX1D1 is a genetic modifier of disease progression in Duchenne muscular dystrophy. Eur J Hum Genet 28:815-825 (2020) doi:10.1038/s41431-019-0563-6
